Organism: Mus musculus

Receptors in cell-cell communication lists:
- Hcar1 (Hydroxycarboxylic acid receptor 1): listed by MEBOCOST; metabolite receptor; PMID 30728759, 31259764
- Slc16a1 (Monocarboxylate transporter 1): listed by MEBOCOST; metabolite transporter; PMID 32144120, 22428047

Ligand: L-Lactic acid